T Cell Activation
Rostock disease maps (immune cells, liver, lysosome). Organism: Homo sapiens.

Steps:
1. ca++ => ca++ [T cell] (transport; catalysed by ORAI1 [T cell]; PMID 32711944)
2. ca++ [T cell] + CALM2 [T cell] => calcium:calm2 (CALM2:Ca++) [T cell] (association; PMID 32711944)
3. ORAI1 [T cell] => ORAI1 [T cell] (catalysed by ca++ [T cell]; PMID 32711944)
4. PPP3CA {active} [T cell] => PPP3CA {active} [T cell] (catalysed by calcium:calm2 (CALM2:Ca++) [T cell]; PMID 32711944)
5. nfat (NFATC1 {active}:NFATC2 {active}:NFATC3 {active}:NFATC4 {active}:NFAT5 {active}) {Family} [T cell] => nfat (NFATC1 {active}:NFATC2 {active}:NFATC3 {active}:NFATC4 {active}:NFAT5 {active}) {Family} [T cell] (catalysed by PPP3CA {active} [T cell]; PMID 32711944)
6. nfat (NFATC1 {active}:NFATC2 {active}:NFATC3 {active}:NFATC4 {active}:NFAT5 {active}) {Family} [T cell] => nfat (NFATC1 {active}:NFATC2 {active}:NFATC3 {active}:NFATC4 {active}:NFAT5 {active}) {Family} [T cell nucleus] (transport; PMID 32711944)
7. TCR-responsive genes gene [T cell nucleus] => TCR-responsive genes mRNA [T cell nucleus] (transcription; catalysed by JUN {active}:FOS [T cell nucleus], nfat (NFATC1 {active}:NFATC2 {active}:NFATC3 {active}:NFATC4 {active}:NFAT5 {active}) {Family} [T cell nucleus], NFKB1 {active} [T cell nucleus]; PMID 32711944)
8. TCR-responsive genes mRNA [T cell nucleus] activates induce cytokines production [T cell] (PMID 32711944)
9. induce cytokines production [T cell] activates cytokines (IL2:IL4:IL5:IL10:IFNG:CSF2:TNF:CDK4) (PMID 32711944)
10. cytokines (IL2:IL4:IL5:IL10:IFNG:CSF2:TNF:CDK4) activates tcr response (PMID 32711944)
11. mhc-antigen complex (HLA-B:HLA-DRB1:Antigen:HLA-A) [APC] + tcell receptor complex (TRA:TRB:CD3D:2xCD3E:CD3G:2xCD247:CD4) [T cell] => mhc-antigen:tcell receptor complex (MHC-antigen complex:TRA:TRB:CD3D:2xCD3E:CD3G:2xCD247:CD4) [T cell] (association; PMID 12614350, 26705086)
12. mhc-antigen:tcell receptor complex (MHC-antigen complex:TRA:TRB:CD3D:2xCD3E:CD3G:2xCD247:CD4) [T cell] => mhc-antigen:tcell receptor complex (MHC-antigen complex:TRA:TRB:CD3D {phosphorylated}:2xCD3E {phosphorylated}:CD3G {phosphorylated}:2xCD247 {phosphorylated}:CD4) [T cell] (catalysed by LCK {phosphorylated, active} [T cell]; PMID 15084594)
13. mhc-antigen:tcell receptor complex (MHC-antigen complex:TRA:TRB:CD3D {phosphorylated}:2xCD3E {phosphorylated}:CD3G {phosphorylated}:2xCD247 {phosphorylated}:CD4) [T cell] + ZAP70 [T cell] => mhc-antigen:tcell receptor complex:zap70 (MHC-antigen complex:TRA:TRB:CD3D {phosphorylated, active}:2xCD3E {phosphorylated, active}:CD3G {phosphorylated, active}:2xCD247 {phosphorylated, active}:CD4:ZAP70) [T cell] (association; PMID 8520027, 9850860)
14. mhc-antigen:tcell receptor complex:zap70 (MHC-antigen complex:TRA:TRB:CD3D {phosphorylated, active}:2xCD3E {phosphorylated, active}:CD3G {phosphorylated, active}:2xCD247 {phosphorylated, active}:CD4:ZAP70) [T cell] => mhc-antigen:tcell receptor complex:pzap70 (TRA:TRB:CD3D {phosphorylated, active}:2xCD3E {phosphorylated, active}:CD3G {phosphorylated, active}:2xCD247 {phosphorylated, active}:CD4:MHC-antigen complex:ZAP70 {phosphorylated, active}) [T cell] (catalysed by LCK {phosphorylated, active} [T cell]; PMID 22862552)
15. LAT [T cell] => LAT {phosphorylated, active} [T cell] (catalysed by mhc-antigen:tcell receptor complex:pzap70 (TRA:TRB:CD3D {phosphorylated, active}:2xCD3E {phosphorylated, active}:CD3G {phosphorylated, active}:2xCD247 {phosphorylated, active}:CD4:MHC-antigen complex:ZAP70 {phosphorylated, active}) [T cell]; PMID 11752630)
16. LAT {phosphorylated, active} [T cell] + GRB2:SOS1 [T cell] + PLCG1 [T cell] + GRAP2:LCP2 [T cell] => LAT {phosphorylated, active}:SOS1:GRB2:GRAP2:LCP2:PLCG1 [T cell] (association; PMID 11048639, 11607830)
17. GDP:NRAS [T cell] + gtp [T cell] => GTP:NRAS {active} [T cell] + gdp [T cell] (catalysed by LAT {phosphorylated, active}:SOS1:GRB2:GRAP2:LCP2:PLCG1 [T cell]; PMID 10811803)
18. GTP:NRAS {active} [T cell] + RAF1 [T cell] => GTP:NRAS {active}:RAF1 [T cell] (association; PMID 23205323)
19. MAP2K1 [T cell] => MAP2K1 [T cell] (catalysed by GTP:NRAS {active}:RAF1 [T cell]; PMID 26815308)
20. MAPK2 [T cell] => MAPK2 [T cell] (catalysed by MAP2K1 [T cell]; PMID 26815308)
21. MAPK2 [T cell] => MAPK2 {active} [T cell nucleus] (transport; PMID 26815308)
22. FOS [T cell nucleus] + JUN {active} [T cell nucleus] => JUN {active}:FOS [T cell nucleus] (association; catalysed by MAPK2 {active} [T cell nucleus]; PMID 26815308)
23. pip2 [T cell] => dag [T cell] + ip3 [T cell] (dissociation; PMID 32711944)
24. ITPR1 {active} [T cell ER] => ITPR1 {active} [T cell ER] (stimulated by ip3 [T cell]; PMID 32711944)
25. ca++ [T cell ER] => ca++ [T cell] (requires ITPR1 {active} [T cell ER]; PMID 32711944)
26. dag [T cell] + PRKCQ [T cell] => DAG:PRKCQ {active} [T cell] (association; PMID 32711944)
27. ikk complex (CHUK:IKBKB:IKBKG) [T cell] => ikk complex (CHUK:IKBKB:IKBKG) [T cell] (modulated by DAG:PRKCQ {active} [T cell]; PMID 32711944)
28. NFKBIA:NFKB1 [T cell] => NFKBIA {phosphorylated} [T cell] + NFKB1 {active} [T cell] (dissociation; catalysed by ikk complex (CHUK:IKBKB:IKBKG) [T cell]; PMID 32711944)
29. NFKB1 {active} [T cell] => NFKB1 {active} [T cell nucleus] (transport; PMID 32711944)
30. LCK [T cell] => LCK {phosphorylated, active} [T cell] (catalysed by CSK [T cell]; PMID 15489916)
31. LCK {phosphorylated, active} [T cell] => LCK [T cell] (catalysed by PTPRC [T cell]; PMID 10068674)
32. LCP2 [T cell] + GRAP2 [T cell] => GRAP2:LCP2 [T cell] (association; PMID 11607830)
33. GRB2 [T cell] + SOS1 [T cell] => GRB2:SOS1 [T cell] (association)
34. PTPRC [T cell] => PTPRC [T cell] (PMID 2530588)
35. JUN {active} [T cell] => JUN {active} [T cell nucleus] (transport; PMID 26815308)
36. JUN {active} [T cell] => JUN {active} [T cell] (PMID 26815308)

Genes: TRA, TRB, CD3D, CD3E, CD3G, CD247, CD4, HLA-B, HLA-DRB1, IL2, ZAP70, GRAP2, LCP2, GRB2, SOS1, LAT, PLCG1, NRAS, RAF1, JUN, FOS, NFATC1, NFATC2, NFATC3, NFATC4, NFAT5, CALM2, HLA-A, PRKCQ, NFKBIA, NFKB1, CHUK, IKBKB, IKBKG, IL4, IL5, IL10, IFNG, CSF2, TNF, CDK4, PTPRC, LCK, CSK, MAP2K1, MAPK1, PPP3CA, ORAI1, ITPR1

Small molecules and drugs: Antigen, GDP, GTP, Ca++, DAG, gtp, gdp, ca++, ip3, pip2, dag

Outcomes and processes: induce cytokines production, tcr response